Candidate Homo sapiens genes, from OCR of the figure and alias matching: AURKA, AURKB, SON, CENPA, EBNA1BP2, GOLT1A, DUSP6, KIF11, NEDD4L, TPX2, WDR5, TF

Caption: Activation of RAS–MAPK pathway induces expression of numerous genes, some of which can be targeted. Abbreviations are GAP, GTPase-activating protein; GEF, guanine nucleotide exchange factor; GF, growth factor; P, phosphorylation; RTK, receptor tyrosine kinase; and TF, transcription factor.
Paper: Impacts of Activation of the Mitogen-Activated Protein Kinase Pathway in Pancreatic Cancer. Toru Furukawa. Front Oncol. 2015;5:23. PMC4316689, Figure 2
Pathway figure: Activation of RAS–MAPK pathway induces expression of numerous genes, some of which can be targeted
